mitochondrial import receptor subunit TOM6, plant
KEGG ortholog K28406
Symbol: TOM6

Genes in model organisms:
- Arabidopsis thaliana (thale cress): TOM6
- Oryza sativa japonica (Japanese rice): 9270708
